Proposed model by which polyphenols may modulate oxidative stress-induced pathways including Ang II, VEGF and TNFA
Protective Role of Polyphenols against Vascular Inflammation, Aging and Cardiovascular Disease. Alexa Serino, et al. Nutrients. 2019 Jan;11(1):53. PMC6357531, F3

Proposed model by which polyphenols may modulate oxidative stress-induced pathways including Ang II, VEGF and TNFα. These inflammatory pathways activate common signaling pathways associated with Akt/mTOR/PGC-1α and NF-κB/Nox(s)/MMP pathways. Polyphenols from fruits, vegetables and olive oil inhibit these signaling pathways at different levels. Overall, polyphenols found in the Mediterranean diet reduce inflammation and oxidative stress pathways associated with senescence. Mitochondrial ROS (MitoROS), which is upregulated during aging and by activation of Ang II signaling pathway is also reduced by polyphenols.

Possible Homo sapiens genes, matched automatically to the figure's text: MTOR, NOX4, MMP9, MMP2, SIRT1
Possible Mus musculus genes, matched automatically to the figure's text: Mtor, Nox4, pma, Mmp9, Mmp2, Sirt1, ac
